MNXR184699: beta-PC-M6 10-oxidase

Reaction: 13-desoxypaxilline (MNXM1100319) + Flavin (MNXM729101) + 2 H2O (WATER) = beta-10-hydroxy-12-demethyl-11,12-dehydropaspaline (MNXM1100323) + Reduced flavin (MNXM728242) + O2 (MNXM735438)
Not balanced or not checked.
Compounds:
- 13-desoxypaxilline (MNXM1100319; chebi:187070), C27H33NO3, charge 0, SMILES CC(C)(O)[C@H]1O[C@H]2CC[C@@]3(C)[C@@H](CC[C@H]4CC5=C(NC6=C5C=CC=C6)[C@@]43C)C2=CC1=O
- Flavin (MNXM729101; seedM:cpd11630), C12H9N4O2*, charge 0, SMILES [*]N1C2=CC(C)=C(C)C=C2N=C2C(=O)NC(=O)N=C21
- H2O (WATER; mnx:WATER), H2O, charge 0, SMILES [H]O[H]
- beta-10-hydroxy-12-demethyl-11,12-dehydropaspaline (MNXM1100323; chebi:181929), C27H35NO3, charge 0, SMILES CC(C)(O)[C@H]1O[C@H]2CC[C@@]3(C)[C@@H](CC[C@H]4CC5=C(NC6=C5C=CC=C6)[C@@]43C)C2=C[C@H]1O
- Reduced flavin (MNXM728242; seedM:cpd21035), C12H11N4O2*, charge 0, SMILES [*]N1C2=CC(C)=C(C)C=C2NC2C(=O)NC(=O)N=C21
- O2 (MNXM735438; chebi:15379), O2, charge 0, SMILES O=O

The same reaction in each source database:
- ModelSEED rxn42602 (beta-PC-M6 10-oxidase): O2 + Reduced flavin + beta-PC-M6 = 2 H2O + H+ + Flavin + 13-Desoxypaxilline
